Relations of Homo sapiens DUXAP9 in Comparative Toxicogenomics Database, through Pathway Commons

DUXAP9 is affected by crocidolite asbestos [PMID 29523930]; methylparaben [PMID 31745603]; nickel sulfate [PMID 22714537]; temozolomide [PMID 31758290].